Pathway: AMP biosynthesis via de novo pathway
Organism: Saccharophagus degradans (strain 2-40 / ATCC 43961 / DSM 17024)

Class: Purine metabolism

Sub-pathway: AMP from IMP
Step 1 of 2: Adenylosuccinate synthetase, gene purA (Sde_2661), UniProt Q21HA8, EC 6.3.4.4
  IMP + L-aspartate + GTP = N(6)-(1,2-dicarboxyethyl)-AMP + GDP + phosphate + 2 H(+) [RHEA:15753]
  Cofactors: Mg(2+)
  Location: Cytoplasm
  Function: Plays an important role in the de novo pathway of purine nucleotide biosynthesis. Catalyzes the first committed step in the biosynthesis of AMP from IMP.
  Evidence for the pathway: by sequence model
